Negative regulation of FGFR2 signaling

Organism: Homo sapiens
Source: Reactome R-HSA-5654727

Parent pathway: Signaling by FGFR2
Sub-pathways:
- Spry regulation of FGF signaling

Once activated, the FGFR signaling pathway is regulated by numerous negative feedback mechanisms. These include downregulation of receptors through CBL-mediated ubiquitination and endocytosis, ERK-mediated inhibition of FRS2-tyrosine phosphorylation and the attenuation of ERK signaling through the action of dual-specificity phosphatases, IL17RD/SEF, Sprouty and Spred proteins. A number of these inhibitors are themselves transcriptional targets of the activated FGFR pathway.
References, PMID: 11997436, 20940169, 18452557, 12815057

Steps, following the curated links (steps without a link are placed after those that make their inputs):

Step 1. p-CBL:GRB2 binds p-FRS2:activated FGFR2
The ubiquitin ligase CBL exists in a complex with GRB2 and is recruited to tyrosine-phosphorylated FRS2 after FGF stimulation. In addition to promoting the ubiquitination, endocytosis, and degradation of the activated receptor complex, recruitment of the p-CBL:GRB2 complex seems to attenuate FGFR signaling by competing with GRB2:SOS1 for binding to the direct GRB2-binding sites on p-FRS2.
Reaction: p-Y371-CBL:GRB2 [cytosol] + Activated FGFR2:p-FRS2:p-PTPN11 [plasma membrane] => Activated FGFR2:p-FRS2:p-PTPN11:p-CBL:GRB2 [plasma membrane]
Where:
  p-Y371-CBL:GRB2 = complex of p-Y371-CBL, GRB2-1
  p-Y371-CBL: with O4'-phospho-L-tyrosine at 371
  Activated FGFR2:p-FRS2:p-PTPN11 = complex of Activated FGFR2:p-FRS2, p-Y542,Y580-PTPN11
  Activated FGFR2:p-FRS2 = complex of p-6Y-FRS2(1-508), Activated FGFR2
  p-6Y-FRS2(1-508): with O4'-phospho-L-tyrosine at 436, O4'-phospho-L-tyrosine at 196, O4'-phospho-L-tyrosine at 306, O4'-phospho-L-tyrosine at 349, O4'-phospho-L-tyrosine at 392, O4'-phospho-L-tyrosine at 471
  Activated FGFR2 = any of Activated FGFR2b homodimer bound to FGF, Activated FGFR2c homodimer bound to FGF
  Activated FGFR2b homodimer bound to FGF = any of Activated FGFR2b long homodimer, Activated FGFR2b short homodimer bound to FGF
  Activated FGFR2b long homodimer = complex of 2 p-8Y-FGFR2-3, 2 FGFR2b-binding FGFs, HS
  p-8Y-FGFR2-3: with O4'-phospho-L-tyrosine at 467, O4'-phospho-L-tyrosine at 587, O4'-phospho-L-tyrosine at 589, O4'-phospho-L-tyrosine at 657, O4'-phospho-L-tyrosine at 658, O4'-phospho-L-tyrosine at 734, O4'-phospho-L-tyrosine at 770, O4'-phospho-L-tyrosine at 780
  FGFR2b-binding FGFs = any of FGF1, FGF3, FGF7, FGF10, FGF22
  HS = heparan sulfate
  Activated FGFR2b short homodimer bound to FGF = complex of 2 FGFR2b-binding FGFs, 2 p-8Y-FGFR2-18, HS
  p-8Y-FGFR2-18: with O4'-phospho-L-tyrosine at 465, O4'-phospho-L-tyrosine at 585, O4'-phospho-L-tyrosine at 587, O4'-phospho-L-tyrosine at 655, O4'-phospho-L-tyrosine at 656, O4'-phospho-L-tyrosine at 732, O4'-phospho-L-tyrosine at 768, O4'-phospho-L-tyrosine at 777
  Activated FGFR2c homodimer bound to FGF = any of Activated FGFR2c long homodimer, Activated FGFR2c short homodimer bound to FGF
  Activated FGFR2c long homodimer = complex of 2 p-8Y-FGFR2c long, HS, 2 FGFR2c-binding FGFs
  p-8Y-FGFR2c long: with O4'-phospho-L-tyrosine at 466, O4'-phospho-L-tyrosine at 586, O4'-phospho-L-tyrosine at 588, O4'-phospho-L-tyrosine at 656, O4'-phospho-L-tyrosine at 657, O4'-phospho-L-tyrosine at 733, O4'-phospho-L-tyrosine at 769, O4'-phospho-L-tyrosine at 779
  FGFR2c-binding FGFs = any of FGF1, FGF2(143-288), FGF4, FGF5-1, FGF6, FGF8-1, FGF9, FGF16, FGF17-1, FGF18, FGF20, GalNAc-T178-FGF23(25-251)
  GalNAc-T178-FGF23(25-251): with O-(N-acetylamino)galactosyl-L-threonine at 178
  Activated FGFR2c short homodimer bound to FGF = complex of 2 p-8Y-FGFR2-5, HS, 2 FGFR2c-binding FGFs
  p-8Y-FGFR2-5: with O4'-phospho-L-tyrosine at 464, O4'-phospho-L-tyrosine at 584, O4'-phospho-L-tyrosine at 586, O4'-phospho-L-tyrosine at 654, O4'-phospho-L-tyrosine at 655, O4'-phospho-L-tyrosine at 731, O4'-phospho-L-tyrosine at 767, O4'-phospho-L-tyrosine at 777
  p-Y542,Y580-PTPN11: with O4'-phospho-L-tyrosine at 542, O4'-phospho-L-tyrosine at 580
  Activated FGFR2:p-FRS2:p-PTPN11:p-CBL:GRB2 = complex of p-Y371-CBL:GRB2, Activated FGFR2:p-FRS2:p-PTPN11
References, PMID: 11997436
Follows, from another pathway: Activated FGFR2 phosphorylates PPTN11 (in FRS-mediated FGFR2 signaling)
Leads to: step 2

Step 2. CBL ubiquitinates FRS2 and FGFR2
Grb2 bound to tyrosine phosphorylated FRS2 forms a ternary complex with Cbl through the binding of the SH3 domains of Grb2 to a proline rich region in Cbl. Grb2-mediated recruitment of Cbl results in ubiquitination of FGFR and FRS2. Cbl is a multidomain protein that posses an intrinsic ubiquitin ligase activity and also functions as a platform for recruitment of a variety of signaling proteins. Multiple mechanisms appear to be required for downregulation of FGFR, as internalization of the receptor is reduced but not abolished if recruitment of CBL to FRS2 is compromised by mutation of GRB2-binding sites.
Reaction: Activated FGFR2:p-FRS2:p-PTPN11:p-CBL:GRB2 [plasma membrane] + ubiquitin [cytosol] => Ub-Activated FGFR2 complex:Ub-p-FRS2 [plasma membrane]
Enzyme or catalyst: Activated FGFR2:p-FRS2:p-PTPN11:p-CBL:GRB2 [plasma membrane], ubiquitin protein ligase activity (EC 2.3.2.-)
Where:
  ubiquitin = any of RPS27A(1-76), UBA52(1-76), UBB(1-76), UBB(77-152), UBB(153-228), UBC(1-76), UBC(77-152), UBC(153-228), UBC(229-304), UBC(305-380), UBC(381-456), UBC(457-532), UBC(533-608), UBC(609-684)
  Ub-Activated FGFR2 complex:Ub-p-FRS2 = complex of Activated FGFR2:p-FRS2:p-PTPN11:p-CBL:GRB2, ubiquitin
References, PMID: 11997436, 12815057

Step 3. Activated ERK1/2 threonine-phosphorylates FGFR2-associated FRS2
FRS2 has 8 canonical MAPK phosphorylation sites which are phosphorylated by activated ERK1/2 after FGF stimulation. Phosphorylation of these 8 threonine residues counteracts the activating effect of tyrosine phosphorylation of FRS2, although the exact mechanism for this negative regulation is not known. Expression of a version of FRS2 in which the 8 threonine residues are mutated to valine results in enhanced tyrosine phosphorylation of FRS2, enhanced GRB2-SOS1 recruitment and a more sustained MAPK response. The 8 threonine residues are not conserved in FRS3; as a result, signaling through FRS3 complexes do not appear to be subject to this downregulation.
Reaction: Activated FGFR2:FRS2 [plasma membrane] + 8 ATP [cytosol] => 8 ADP [cytosol] + Activated FGFR2:p-8T-FRS2 [plasma membrane]
Enzyme or catalyst: p-ERK dimer [cytosol], MAP kinase activity (EC 2.7.11.24)
Where:
  Activated FGFR2:FRS2 = complex of FRS2, Activated FGFR2
  Activated FGFR2:p-8T-FRS2 = complex of p-8T-FRS2, Activated FGFR2
  p-8T-FRS2: with O-phospho-L-threonine at 132, O-phospho-L-threonine at 135, O-phospho-L-threonine at 138, O-phospho-L-threonine at 376, O-phospho-L-threonine at 452, O-phospho-L-threonine at 455, O-phospho-L-threonine at 458, O-phospho-L-threonine at 463
  p-ERK dimer = any of phospho-ERK-1 dimer, p-T185,Y187 MAPK1 dimer
  phospho-ERK-1 dimer = complex of 2 p-T202,Y204-MAPK3
  p-T202,Y204-MAPK3: with O-phospho-L-threonine at 202, O4'-phospho-L-tyrosine at 204
  p-T185,Y187 MAPK1 dimer = complex of 2 p-T185,Y187-MAPK1
  p-T185,Y187-MAPK1: with O-phospho-L-threonine at 185, O4'-phospho-L-tyrosine at 187
References, PMID: 19652666, 18452557, 12419216, 12974390
Follows, from another pathway: p-T,Y MAPKs dimerize (in Frs2-mediated activation)

Genes (sub-pathways included) (34): BRAF, CBL, FGF1, FGF10, FGF16, FGF17, FGF18, FGF2, FGF20, FGF22, FGF23, FGF3, FGF4, FGF5, FGF6, FGF7, FGF8, FGF9, FGFR2, FRS2, GRB2, MAPK1, MAPK3, MKNK1, PPP2CA, PPP2CB, PPP2R1A, PTPN11, RPS27A, SPRY2, SRC, UBA52, UBB, UBC